Organism: Homo sapiens
Source: TCDB, family

Members (2):
TMEM59, TMEM59L

Category: Insulin Secretion Regulator TMEM59 (TMEM59)